PBR1 (SGD:S000005125)
GO-CAM causal activity model. Organism: Saccharomyces cerevisiae S288C.

Annotated activities:
- PBR1 acts causally upstream of or within fungal-type cell wall (1->3)-beta-D-glucan biosynthetic process (part of fungal-type cell wall assembly) [mutant phenotype: PMID 42441850]
- PBR1 acts causally upstream of or within protein maturation (occurs in endoplasmic reticulum; primary input FKS1) [mutant phenotype: PMID 42441850]
- PBR1 has oxidoreductase activity, acting on the CH-OH group of donors, NAD or NADP as acceptor [sequence similarity: PMID 9811845]
Other statements:
- PBR1 (active in endoplasmic reticulum membrane) [direct assay: PMID 42441850]
- PBR1 (located in endoplasmic reticulum) [high throughput direct assay: PMID 14562095]
- PBR1 (located in endoplasmic reticulum) [high throughput direct assay: PMID 14690591]
- PBR1 (located in endoplasmic reticulum) [high throughput direct assay: PMID 26928762]
- PBR1 (located in nuclear envelope) [high throughput direct assay: PMID 14690591]